Relationship of various metabolic pathways for AKI and combat injury
Urinary metabolites predict mortality or need for renal replacement therapy after combat injury. Sarah Gisewhite, et al. Crit Care. 2021;25:119. PMC7988986, Fig. 5

Relationship of various metabolic pathways for AKI and combat injury. Metabolites included in the schematic were either a top 10 VIP metabolite or were statistically significant (p < 0.05). Metabolic pathways: glycolysis, TCA cycle, folate and methionine cycles, Cori and Cahill cycles, gut microbe metabolism, and NAD+ salvage pathway. Bolded metabolites were identified in the 1H-NMR analysis. Metabolites in green were significantly higher in patients who reached the endpoint or mortality/RRT and/or had more severe AKI. Metabolites in red were significantly lower in patients who reached the endpoint or mortality/RRT and/or had more severe AKI

Possible Homo sapiens genes, matched automatically to the figure's text: NT5C2
